non-specific serine/threonine protein kinase (EC 2.7.11.1): catalytic mechanism

The control of sporulation in some bacteria is controlled by sigma factors, one of which is sigma-F which triggers the cascade of gene expression in the forespore compartment of the sporulating cell. Control of sigma-F is by the SpoII proteins: SpoIIAB, which binds to sigma-F and thereby inactivates it; SpoIIAA, a non-enzymatic protein which is phosphorylated by SpoIIAB, thus inducing release of sigma-F; and SpoIIE, a phosphatase which returns SpoII-P to the dephosphorylated state. SpoIIAB has the same ATP-binding domain as other members of the GHKL superfamily. It phosphorylates the Ser 58 residue of SpoIIAA, using up ATP.
Reference protein: Anti-sigma F factor, spoIIAB (O32727) of Geobacillus stearothermophilus (Bacillus stearothermophilus); O32728
Reaction: L-serine residue (CHEBI:29999) + ATP(4-) (CHEBI:30616) => ADP(3-) (CHEBI:456216) + hydron (CHEBI:15378) + O-phospho-L-serine(2-) residue (CHEBI:83421)

Catalytic residues:
- Asn50 (Asn50 in PDB 1l0o chain A, CATH 3.30.565.10): metal ligand
- Glu46 (Glu46 in PDB 1l0o chain A, CATH 3.30.565.10): activator, electrostatic stabiliser, proton acceptor
- Arg105 (Arg105 in PDB 1l0o chain A, CATH 3.30.565.10): electrostatic stabiliser, polar interaction

Mechanism proposal 1 (rating 3 of 3): The basic mechanism is the inline displacement of ADP, by nucleophilic attack of the SpoIIAA Ser 58 on the gamma-phosphate of ATP. Various residues and an Mg cofactor aid the reaction: Mg2+, bound by Asn 50 coordinates all three phosphate groups of ATP. This stabilises the transition state by reducing charge build-up. Arg 105 is in the correct position to stabilise the transition state by hydrogen bonding to two oxygens of the gamma-phosphate group. Glu 46 is the catalytic base.
Step 1. Glu46 activates the Ser substrate by accepting a proton from it. Serine then attacks the gamma phosphate group from ATP, which gets displaced.
Chemical components: inferred reaction step, overall product formed, bimolecular nucleophilic substitution, overall reactant used, proton transfer
References: Crystal Structures of the ADP and ATP Bound Forms of the Bacillus Anti-σ Factor SpoIIAB in Complex with the Anti-anti-σ SpoIIAA (PMID:15236958); Crystal structure of the Bacillus stearothermophilus anti-sigma factor SpoIIAB with the sporulation sigma factor sigmaF. (PMID:11955433)
